Illustration of the overall flowchart of the pathway inference algorithm
Quantitative inference of dynamic regulatory pathways via microarray data. Wen-Chieh Chang, et al. BMC Bioinformatics. 2005;6:44-44. PMC555938, F1
